Organism: Pelodictyon phaeoclathratiforme (strain DSM 5477 / BU-1)

Member: D-alanine--D-alanine ligase, gene ddl (Ppha_1631), UniProt B4SAI2, EC 6.3.2.4
  2 D-alanine + ATP = D-alanyl-D-alanine + ADP + phosphate + H(+) [RHEA:11224]
  Cofactors: Mg(2+), Mn(2+)
  Location: Cytoplasm
  Function: Cell wall formation.
  Evidence for the pathway: by sequence model
Member: Phospho-N-acetylmuramoyl-pentapeptide-transferase, gene mraY (Ppha_2897), UniProt B4SHE7, EC 2.7.8.13
  UDP-N-acetyl-alpha-D-muramoyl-L-alanyl-gamma-D-glutamyl-meso-2,6-diaminopimeloyl-D-alanyl-D-alanine + di-trans,octa-cis-undecaprenyl phosphate = di-trans,octa-cis-undecaprenyl diphospho-N-acetyl-alpha-D-muramoyl-L-alanyl-D-glutamyl-meso-2,6-diaminopimeloyl-D-alanyl-D-alanine + UMP [RHEA:28386]
  Cofactors: Mg(2+)
  Location: Cell inner membrane; Multi-pass membrane protein
  Function: Catalyzes the initial step of the lipid cycle reactions in the biosynthesis of the cell wall peptidoglycan: transfers peptidoglycan precursor phospho-MurNAc-pentapeptide from UDP-MurNAc-pentapeptide onto the lipid carrier undecaprenyl phosphate, yielding undecaprenyl-pyrophosphoryl-MurNAc-pentapeptide, known as lipid I.
  Evidence for the pathway: by sequence model
Member: UDP-N-acetylglucosamine 1-carboxyvinyltransferase, gene murA (Ppha_0854), UniProt B4SEZ5, EC 2.5.1.7
  phosphoenolpyruvate + UDP-N-acetyl-alpha-D-glucosamine = UDP-N-acetyl-3-O-(1-carboxyvinyl)-alpha-D-glucosamine + phosphate [RHEA:18681]
  Location: Cytoplasm
  Function: Cell wall formation. Adds enolpyruvyl to UDP-N-acetylglucosamine.
  Evidence for the pathway: by sequence model
Member: UDP-N-acetylmuramate--L-alanine ligase, gene murC (Ppha_2893), UniProt B4SH48, EC 6.3.2.8
  UDP-N-acetyl-alpha-D-muramate + L-alanine + ATP = UDP-N-acetyl-alpha-D-muramoyl-L-alanine + ADP + phosphate + H(+) [RHEA:23372]
  Location: Cytoplasm
  Function: Cell wall formation.
  Evidence for the pathway: by sequence model
Member: UDP-N-acetylmuramoylalanine--D-glutamate ligase, gene murD (Ppha_2896), UniProt B4SHE6, EC 6.3.2.9
  UDP-N-acetyl-alpha-D-muramoyl-L-alanine + D-glutamate + ATP = UDP-N-acetyl-alpha-D-muramoyl-L-alanyl-D-glutamate + ADP + phosphate + H(+) [RHEA:16429]
  Location: Cytoplasm
  Evidence for the pathway: by sequence model
Member: UDP-N-acetylglucosamine--N-acetylmuramyl-(pentapeptide) pyrophosphoryl-undecaprenol N-acetylglucosamine transferase, gene murG (Ppha_2894), UniProt B4SH49, EC 2.4.1.227
  di-trans,octa-cis-undecaprenyl diphospho-N-acetyl-alpha-D-muramoyl-L-alanyl-D-glutamyl-meso-2,6-diaminopimeloyl-D-alanyl-D-alanine + UDP-N-acetyl-alpha-D-glucosamine = di-trans,octa-cis-undecaprenyl diphospho-[N-acetyl-alpha-D-glucosaminyl-(1->4)]-N-acetyl-alpha-D-muramoyl-L-alanyl-D-glutamyl-meso-2,6-diaminopimeloyl-D-alanyl-D-alanine + UDP + H(+) [RHEA:31227]
  Location: Cell inner membrane; Peripheral membrane protein; Cytoplasmic side
  Function: Cell wall formation. Catalyzes the transfer of a GlcNAc subunit on undecaprenyl-pyrophosphoryl-MurNAc-pentapeptide (lipid intermediate I) to form undecaprenyl-pyrophosphoryl-MurNAc-(pentapeptide)GlcNAc (lipid intermediate II).
  Evidence for the pathway: by sequence model

Pathway: peptidoglycan biosynthesis (cell wall biogenesis) in Pelodictyon phaeoclathratiforme (strain DSM 5477 / BU-1).
